RHEA:13409: preQ1 synthase (part 2 of 2)

- Methylorubrum extorquens (strain CM4 / NCIMB 13688) (Methylobacterium extorquens): queF, NADPH-dependent 7-cyano-7-deazaguanine reductase (B7KRB3; by sequence model)
- Methylorubrum extorquens (strain PA1) (Methylobacterium extorquens): queF, NADPH-dependent 7-cyano-7-deazaguanine reductase (A9W6G8; by sequence model)
- Methylorubrum populi (strain ATCC BAA-705 / NCIMB 13946 / BJ001) (Methylobacterium populi): queF, NADPH-dependent 7-cyano-7-deazaguanine reductase (B1ZEJ7; by sequence model)
- Microcystis aeruginosa (strain NIES-843 / IAM M-2473): queF, NADPH-dependent 7-cyano-7-deazaguanine reductase (B0JPS9; by sequence model)
- Neisseria gonorrhoeae (strain ATCC 700825 / FA 1090): queF, NADPH-dependent 7-cyano-7-deazaguanine reductase (Q5F678; by sequence model)
- Neisseria gonorrhoeae (strain NCCP11945): queF, NADPH-dependent 7-cyano-7-deazaguanine reductase (B4RNP9; by sequence model)
- Neisseria meningitidis serogroup A / serotype 4A (strain DSM 15465 / Z2491): queF, NADPH-dependent 7-cyano-7-deazaguanine reductase (Q9JSR7; by sequence model)
- Neisseria meningitidis serogroup B (strain ATCC BAA-335 / MC58): queF, NADPH-dependent 7-cyano-7-deazaguanine reductase (Q9K161; by sequence model)
- Neisseria meningitidis serogroup C / serotype 2a (strain ATCC 700532 / DSM 15464 / FAM18): queF, NADPH-dependent 7-cyano-7-deazaguanine reductase (A1KVW5; by sequence model)
- Nitratidesulfovibrio vulgaris (strain ATCC 29579 / DSM 644 / CCUG 34227 / NCIMB 8303 / VKM B-1760 / Hildenborough) (Desulfovibrio vulgaris): queF, NADPH-dependent 7-cyano-7-deazaguanine reductase (Q72DG6; by sequence model)
- Nitratidesulfovibrio vulgaris (strain DP4) (Desulfovibrio vulgaris): queF, NADPH-dependent 7-cyano-7-deazaguanine reductase (A1VF25; by sequence model)
- Nitratiruptor sp. (strain SB155-2): queF, NADPH-dependent 7-cyano-7-deazaguanine reductase (A6Q0W4; by sequence model)
- Nitrobacter hamburgensis (strain DSM 10229 / NCIMB 13809 / X14): queF, NADPH-dependent 7-cyano-7-deazaguanine reductase (Q1QMJ0; by sequence model)
- Nitrobacter winogradskyi (strain ATCC 25391 / DSM 10237 / CIP 104748 / NCIMB 11846 / Nb-255): queF, NADPH-dependent 7-cyano-7-deazaguanine reductase (Q3SRK3; by sequence model)
- Nitrosococcus oceani (strain ATCC 19707 / BCRC 17464 / JCM 30415 / NCIMB 11848 / C-107): queF, NADPH-dependent 7-cyano-7-deazaguanine reductase (Q3JAH8; by sequence model)
- Nitrosomonas europaea (strain ATCC 19718 / CIP 103999 / KCTC 2705 / NBRC 14298): queF, NADPH-dependent 7-cyano-7-deazaguanine reductase (Q82SM6; by sequence model)
- Nitrosomonas eutropha (strain DSM 101675 / C91 / Nm57): queF, NADPH-dependent 7-cyano-7-deazaguanine reductase (Q0AE87; by sequence model)
- Nitrosospira multiformis (strain ATCC 25196 / NCIMB 11849 / C 71): queF, NADPH-dependent 7-cyano-7-deazaguanine reductase (Q2YBC0; by sequence model)
- Nostoc sp. (strain PCC 7120 / SAG 25.82 / UTEX 2576): queF, NADPH-dependent 7-cyano-7-deazaguanine reductase (Q8YXQ0; by sequence model)
- Novosphingobium aromaticivorans (strain ATCC 700278 / DSM 12444 / CCUG 56034 / CIP 105152 / NBRC 16084 / F199): queF, NADPH-dependent 7-cyano-7-deazaguanine reductase (Q2G586; by sequence model)
- Oceanobacillus iheyensis (strain DSM 14371 / CIP 107618 / JCM 11309 / KCTC 3954 / HTE831): queF, NADPH-dependent 7-cyano-7-deazaguanine reductase (Q8EPA3; by sequence model)
- Parabacteroides distasonis (strain ATCC 8503 / DSM 20701 / CIP 104284 / JCM 5825 / NCTC 11152): queF, NADPH-dependent 7-cyano-7-deazaguanine reductase (A6LIT0; by sequence model)
- Paraburkholderia phymatum (strain DSM 17167 / CIP 108236 / LMG 21445 / STM815) (Burkholderia phymatum): queF, NADPH-dependent 7-cyano-7-deazaguanine reductase (B2JCU2; by sequence model)
- Paraburkholderia phytofirmans (strain DSM 17436 / LMG 22146 / PsJN) (Burkholderia phytofirmans): queF, NADPH-dependent 7-cyano-7-deazaguanine reductase (B2SX29; by sequence model)
- Paraburkholderia xenovorans (strain LB400): queF, NADPH-dependent 7-cyano-7-deazaguanine reductase (Q145P6; by sequence model)
- Paracidovorax citrulli (strain AAC00-1) (Acidovorax citrulli): queF, NADPH-dependent 7-cyano-7-deazaguanine reductase (A1TLC4; by sequence model)
- Paracoccus denitrificans (strain Pd 1222): queF, NADPH-dependent 7-cyano-7-deazaguanine reductase (A1B9Q2; by sequence model)
- Paramagnetospirillum magneticum (strain ATCC 700264 / AMB-1) (Magnetospirillum magneticum): queF, NADPH-dependent 7-cyano-7-deazaguanine reductase (Q2W992; by sequence model)
- Parasynechococcus marenigrum (strain WH8102): queF, NADPH-dependent 7-cyano-7-deazaguanine reductase (Q7U8Z6; by sequence model)
- Parvibaculum lavamentivorans (strain DS-1 / DSM 13023 / NCIMB 13966): queF, NADPH-dependent 7-cyano-7-deazaguanine reductase (A7HXX4; by sequence model)
- Pasteurella multocida (strain Pm70): queF, NADPH-dependent 7-cyano-7-deazaguanine reductase (Q9CNF6; by sequence model)
- Pectobacterium atrosepticum (strain SCRI 1043 / ATCC BAA-672) (Erwinia carotovora subsp. atroseptica): queF, NADPH-dependent 7-cyano-7-deazaguanine reductase (Q6D8F4; by sequence model)
- Pectobacterium carotovorum subsp. carotovorum (strain PC1): queF, NADPH-dependent 7-cyano-7-deazaguanine reductase (C6DAH4; by sequence model)
- Pelodictyon phaeoclathratiforme (strain DSM 5477 / BU-1): queF, NADPH-dependent 7-cyano-7-deazaguanine reductase (B4SDY9; by sequence model)
- Photobacterium profundum (strain SS9): queF, NADPH-dependent 7-cyano-7-deazaguanine reductase (Q6LN10; by sequence model)
- Photorhabdus laumondii subsp. laumondii (strain DSM 15139 / CIP 105565 / TT01) (Photorhabdus luminescens subsp. laumondii): queF, NADPH-dependent 7-cyano-7-deazaguanine reductase (Q7N8Q7; by sequence model)
- Polaromonas naphthalenivorans (strain CJ2): queF, NADPH-dependent 7-cyano-7-deazaguanine reductase (A1VS34; by sequence model)
- Polaromonas sp. (strain JS666 / ATCC BAA-500): queF, NADPH-dependent 7-cyano-7-deazaguanine reductase (Q126D2; by sequence model)
- Porphyromonas gingivalis (strain ATCC 33277 / DSM 20709 / CIP 103683 / JCM 12257 / NCTC 11834 / 2561): queF, NADPH-dependent 7-cyano-7-deazaguanine reductase (B2RJW0; by sequence model)
- Porphyromonas gingivalis (strain ATCC BAA-308 / W83): queF, NADPH-dependent 7-cyano-7-deazaguanine reductase (Q7MUX8; by sequence model)
- Prochlorococcus marinus (strain AS9601): queF, NADPH-dependent 7-cyano-7-deazaguanine reductase (A2BT35; by sequence model)
- Prochlorococcus marinus (strain MIT 9215): queF, NADPH-dependent 7-cyano-7-deazaguanine reductase (A8G6W1; by sequence model)
- Prochlorococcus marinus (strain MIT 9301): queF, NADPH-dependent 7-cyano-7-deazaguanine reductase (A3PEU9; by sequence model)
- Prochlorococcus marinus (strain MIT 9303): queF, NADPH-dependent 7-cyano-7-deazaguanine reductase (A2C6W2; by sequence model)
- Prochlorococcus marinus (strain MIT 9312): queF, NADPH-dependent 7-cyano-7-deazaguanine reductase (Q318T1; by sequence model)
- Prochlorococcus marinus (strain MIT 9313): queF, NADPH-dependent 7-cyano-7-deazaguanine reductase (Q7V5R6; by sequence model)
- Prochlorococcus marinus (strain MIT 9515): queF, NADPH-dependent 7-cyano-7-deazaguanine reductase (A2BYI6; by sequence model)
- Prochlorococcus marinus (strain NATL2A): queF, NADPH-dependent 7-cyano-7-deazaguanine reductase (Q46J47; by sequence model)
- Prochlorococcus marinus (strain SARG / CCMP1375 / SS120): queF, NADPH-dependent 7-cyano-7-deazaguanine reductase (Q7VA53; by sequence model)
- Prochlorococcus marinus subsp. pastoris (strain CCMP1986 / NIES-2087 / MED4): queF, NADPH-dependent 7-cyano-7-deazaguanine reductase (Q7V027; by sequence model)
- Prosthecochloris aestuarii (strain DSM 271 / SK 413): queF, NADPH-dependent 7-cyano-7-deazaguanine reductase (B4S5H3; by sequence model)
- Proteus mirabilis (strain HI4320): queF, NADPH-dependent 7-cyano-7-deazaguanine reductase (B4F2E4; by sequence model)
- Pseudoalteromonas translucida (strain TAC 125): queF, NADPH-dependent 7-cyano-7-deazaguanine reductase (Q3IIT0; by sequence model)
- Pseudomonas aeruginosa (strain ATCC 15692 / DSM 22644 / CIP 104116 / JCM 14847 / LMG 12228 / 1C / PRS 101 / PAO1): queF, NADPH-dependent 7-cyano-7-deazaguanine reductase (Q9I037; by sequence model)
- Pseudomonas aeruginosa (strain LESB58): queF, NADPH-dependent 7-cyano-7-deazaguanine reductase (B7UWN0; by sequence model)
- Pseudomonas aeruginosa (strain UCBPP-PA14): queF, NADPH-dependent 7-cyano-7-deazaguanine reductase (Q02NW3; by sequence model)
- Pseudomonas entomophila (strain DSM 28517 / CCUG 61470 / CECT 7985 / L48): queF, NADPH-dependent 7-cyano-7-deazaguanine reductase (Q1I7F9; by sequence model)
- Pseudomonas fluorescens (strain ATCC BAA-477 / NRRL B-23932 / Pf-5): queF, NADPH-dependent 7-cyano-7-deazaguanine reductase (Q4KF97; by sequence model)
- Pseudomonas fluorescens (strain Pf0-1): queF, NADPH-dependent 7-cyano-7-deazaguanine reductase (Q3K9G4; by sequence model)
- Pseudomonas fluorescens (strain SBW25): queF, NADPH-dependent 7-cyano-7-deazaguanine reductase (C3K5H2; by sequence model)
- Pseudomonas paraeruginosa (strain DSM 24068 / PA7) (Pseudomonas aeruginosa (strain PA7)): queF, NADPH-dependent 7-cyano-7-deazaguanine reductase (A6V3T3; by sequence model)
- Pseudomonas putida (strain ATCC 47054 / DSM 6125 / CFBP 8728 / NCIMB 11950 / KT2440): queF, NADPH-dependent 7-cyano-7-deazaguanine reductase (Q88KX9; by sequence model)
- Pseudomonas putida (strain ATCC 700007 / DSM 6899 / JCM 31910 / BCRC 17059 / LMG 24140 / F1): queF, NADPH-dependent 7-cyano-7-deazaguanine reductase (A5W6E6; by sequence model)
- Pseudomonas putida (strain GB-1): queF, NADPH-dependent 7-cyano-7-deazaguanine reductase (B0KH99; by sequence model)
- Pseudomonas putida (strain W619): queF, NADPH-dependent 7-cyano-7-deazaguanine reductase (B1J615; by sequence model)
- Pseudomonas savastanoi pv. phaseolicola (strain 1448A / Race 6) (Pseudomonas syringae pv. phaseolicola (strain 1448A / Race 6)): queF, NADPH-dependent 7-cyano-7-deazaguanine reductase (Q48KI2; by sequence model)
- Pseudomonas syringae pv. syringae (strain B728a): queF, NADPH-dependent 7-cyano-7-deazaguanine reductase (Q4ZV71; by sequence model)
- Pseudomonas syringae pv. tomato (strain ATCC BAA-871 / DC3000): queF, NADPH-dependent 7-cyano-7-deazaguanine reductase (Q884I1; by sequence model)
- Psychrobacter arcticus (strain DSM 17307 / VKM B-2377 / 273-4): queF, NADPH-dependent 7-cyano-7-deazaguanine reductase (Q4FUL7; by sequence model)
- Psychrobacter cryohalolentis (strain ATCC BAA-1226 / DSM 17306 / VKM B-2378 / K5): queF, NADPH-dependent 7-cyano-7-deazaguanine reductase (Q1QDK8; by sequence model)
- Psychromonas ingrahamii (strain DSM 17664 / CCUG 51855 / 37): queF, NADPH-dependent 7-cyano-7-deazaguanine reductase (A1SYB5; by sequence model)
- Ralstonia nicotianae (strain ATCC BAA-1114 / GMI1000) (Ralstonia solanacearum): queF, NADPH-dependent 7-cyano-7-deazaguanine reductase (Q8Y288; by sequence model)
- Rhizobium etli (strain ATCC 51251 / DSM 11541 / JCM 21823 / NBRC 15573 / CFN 42): queF, NADPH-dependent 7-cyano-7-deazaguanine reductase (Q2K5P8; by sequence model)
- Rhizobium etli (strain CIAT 652): queF, NADPH-dependent 7-cyano-7-deazaguanine reductase (B3PV52; by sequence model)
- Rhizobium johnstonii (strain DSM 114642 / LMG 32736 / 3841) (Rhizobium leguminosarum bv. viciae): queF, NADPH-dependent 7-cyano-7-deazaguanine reductase (Q1MDH2; by sequence model)
- Rhizobium leguminosarum bv. trifolii (strain WSM2304): queF, NADPH-dependent 7-cyano-7-deazaguanine reductase (B5ZY95; by sequence model)
- Rhizobium meliloti (strain 1021) (Ensifer meliloti) (Sinorhizobium meliloti): queF, NADPH-dependent 7-cyano-7-deazaguanine reductase (Q92N45; by sequence model)
- Rhizobium rhizogenes (strain K84 / ATCC BAA-868) (Agrobacterium radiobacter): queF, NADPH-dependent 7-cyano-7-deazaguanine reductase (B9J7E0; by sequence model)
- Rhodopirellula baltica (strain DSM 10527 / NCIMB 13988 / SH1): queF, NADPH-dependent 7-cyano-7-deazaguanine reductase (Q7UVG9; by sequence model)
- Rhodopseudomonas palustris (strain ATCC BAA-98 / CGA009): queF, NADPH-dependent 7-cyano-7-deazaguanine reductase (Q6N5U5; by sequence model)
- Rhodopseudomonas palustris (strain BisA53): queF, NADPH-dependent 7-cyano-7-deazaguanine reductase (Q07NE0; by sequence model)
- Rhodopseudomonas palustris (strain BisB18): queF, NADPH-dependent 7-cyano-7-deazaguanine reductase (Q215A3; by sequence model)
- Rhodopseudomonas palustris (strain BisB5): queF, NADPH-dependent 7-cyano-7-deazaguanine reductase (Q136E4; by sequence model)
- Rhodopseudomonas palustris (strain HaA2): queF, NADPH-dependent 7-cyano-7-deazaguanine reductase (Q2IWC9; by sequence model)
- Rhodopseudomonas palustris (strain TIE-1): queF, NADPH-dependent 7-cyano-7-deazaguanine reductase (B3Q6L1; by sequence model)
- Rickettsia africae (strain ESF-5): queF, NADPH-dependent 7-cyano-7-deazaguanine reductase (C3PMB3; by sequence model)
- Rickettsia akari (strain Hartford): queF, NADPH-dependent 7-cyano-7-deazaguanine reductase (A8GM19; by sequence model)
- Rickettsia bellii (strain OSU 85-389): queF, NADPH-dependent 7-cyano-7-deazaguanine reductase (A8GUI9; by sequence model)
- Rickettsia bellii (strain RML369-C): queF, NADPH-dependent 7-cyano-7-deazaguanine reductase (Q1RGY9; by sequence model)
- Rickettsia canadensis (strain McKiel): queF, NADPH-dependent 7-cyano-7-deazaguanine reductase (A8EXD9; by sequence model)
- Rickettsia conorii (strain ATCC VR-613 / Malish 7): queF, NADPH-dependent 7-cyano-7-deazaguanine reductase (Q92JG5; by sequence model)
- Rickettsia felis (strain ATCC VR-1525 / URRWXCal2) (Rickettsia azadi): queF, NADPH-dependent 7-cyano-7-deazaguanine reductase (Q4UNF0; by sequence model)
- Rickettsia massiliae (strain Mtu5): queF, NADPH-dependent 7-cyano-7-deazaguanine reductase (A8F0H9; by sequence model)
- Rickettsia prowazekii (strain Madrid E): queF, NADPH-dependent 7-cyano-7-deazaguanine reductase (Q9ZE74; by sequence model)
- Rickettsia rickettsii (strain Iowa): queF, NADPH-dependent 7-cyano-7-deazaguanine reductase (B0BW26; by sequence model)
- Rickettsia rickettsii (strain Sheila Smith): queF, NADPH-dependent 7-cyano-7-deazaguanine reductase (A8GQN6; by sequence model)
- Rickettsia typhi (strain ATCC VR-144 / Wilmington): queF, NADPH-dependent 7-cyano-7-deazaguanine reductase (Q68XU6; by sequence model)
- Ruegeria pomeroyi (strain ATCC 700808 / DSM 15171 / DSS-3) (Silicibacter pomeroyi): queF, NADPH-dependent 7-cyano-7-deazaguanine reductase (Q5LM10; by sequence model)
- Ruegeria sp. (strain TM1040) (Silicibacter sp.): queF, NADPH-dependent 7-cyano-7-deazaguanine reductase (Q1GEZ0; by sequence model)
- Ruthia magnifica subsp. Calyptogena magnifica: queF, NADPH-dependent 7-cyano-7-deazaguanine reductase (A1AWC8; by sequence model)
- Saccharophagus degradans (strain 2-40 / ATCC 43961 / DSM 17024): queF, NADPH-dependent 7-cyano-7-deazaguanine reductase (Q21LJ5; by sequence model)
- Salmonella agona (strain SL483): queF, NADPH-dependent 7-cyano-7-deazaguanine reductase (B5F4R2; by sequence model)
- Salmonella arizonae (strain ATCC BAA-731 / CDC346-86 / RSK2980): queF, NADPH-dependent 7-cyano-7-deazaguanine reductase (A9MSB5; by sequence model)
- Salmonella choleraesuis (strain SC-B67): queF, NADPH-dependent 7-cyano-7-deazaguanine reductase (Q57KE9; by sequence model)
- Salmonella dublin (strain CT_02021853): queF, NADPH-dependent 7-cyano-7-deazaguanine reductase (B5FTX0; by sequence model)
- Salmonella enteritidis PT4 (strain P125109): queF, NADPH-dependent 7-cyano-7-deazaguanine reductase (B5QWQ2; by sequence model)
- Salmonella gallinarum (strain 287/91 / NCTC 13346): queF, NADPH-dependent 7-cyano-7-deazaguanine reductase (B5RDU6; by sequence model)
- Salmonella heidelberg (strain SL476): queF, NADPH-dependent 7-cyano-7-deazaguanine reductase (B4TG16; by sequence model)
- Salmonella newport (strain SL254): queF, NADPH-dependent 7-cyano-7-deazaguanine reductase (B4T4W1; by sequence model)
- Salmonella paratyphi A (strain AKU_12601): queF, NADPH-dependent 7-cyano-7-deazaguanine reductase (B5BF23; by sequence model)
- Salmonella paratyphi A (strain ATCC 9150 / SARB42): queF, NADPH-dependent 7-cyano-7-deazaguanine reductase (Q5PEK0; by sequence model)
- Salmonella paratyphi B (strain ATCC BAA-1250 / SPB7): queF, NADPH-dependent 7-cyano-7-deazaguanine reductase (A9N2H7; by sequence model)
- Salmonella paratyphi C (strain RKS4594): queF, NADPH-dependent 7-cyano-7-deazaguanine reductase (C0PXF6; by sequence model)
- Salmonella schwarzengrund (strain CVM19633): queF, NADPH-dependent 7-cyano-7-deazaguanine reductase (B4TUI7; by sequence model)
- Salmonella typhi: queF, NADPH-dependent 7-cyano-7-deazaguanine reductase (Q8Z437; by sequence model)
- Salmonella typhimurium (strain LT2 / SGSC1412 / ATCC 700720): queF, NADPH-dependent 7-cyano-7-deazaguanine reductase (Q8ZMD3; by sequence model)
- Shewanella baltica (strain OS223): queF, NADPH-dependent 7-cyano-7-deazaguanine reductase (B8E7T7; by sequence model)
- Shewanella denitrificans (strain OS217 / ATCC BAA-1090 / DSM 15013): queF, NADPH-dependent 7-cyano-7-deazaguanine reductase (Q12P28; by sequence model)
- Shewanella frigidimarina (strain NCIMB 400): queF, NADPH-dependent 7-cyano-7-deazaguanine reductase (Q085G4; by sequence model)
- Shewanella oneidensis (strain ATCC 700550 / JCM 31522 / CIP 106686 / LMG 19005 / NCIMB 14063 / MR-1): queF, NADPH-dependent 7-cyano-7-deazaguanine reductase (Q8EGJ4; by sequence model)
- Shewanella sp. (strain MR-4): queF, NADPH-dependent 7-cyano-7-deazaguanine reductase (Q0HGT5; by sequence model)
- Shewanella sp. (strain MR-7): queF, NADPH-dependent 7-cyano-7-deazaguanine reductase (Q0HT42; by sequence model)
- Shigella boydii serotype 18 (strain CDC 3083-94 / BS512): queF, NADPH-dependent 7-cyano-7-deazaguanine reductase (B2TZD9; by sequence model)
- Shigella boydii serotype 4 (strain Sb227): queF, NADPH-dependent 7-cyano-7-deazaguanine reductase (Q31XJ6; by sequence model)
- Shigella dysenteriae serotype 1 (strain Sd197): queF, NADPH-dependent 7-cyano-7-deazaguanine reductase (Q32CC4; by sequence model)
- Shigella flexneri: queF, NADPH-dependent 7-cyano-7-deazaguanine reductase (Q83JW9; by sequence model)
- Shigella flexneri serotype 5b (strain 8401): queF, NADPH-dependent 7-cyano-7-deazaguanine reductase (Q0T1R0; by sequence model)
- Shigella sonnei (strain Ss046): queF, NADPH-dependent 7-cyano-7-deazaguanine reductase (Q3YY62; by sequence model)
- Shouchella clausii (strain KSM-K16) (Alkalihalobacillus clausii): queF, NADPH-dependent 7-cyano-7-deazaguanine reductase (Q5WG44; by sequence model)
- Sinorhizobium fredii (strain NBRC 101917 / NGR234): queF, NADPH-dependent 7-cyano-7-deazaguanine reductase (C3MFQ1; by sequence model)
- Sinorhizobium medicae (strain WSM419) (Ensifer medicae): queF, NADPH-dependent 7-cyano-7-deazaguanine reductase (A6UBU5; by sequence model)
- Sodalis glossinidius (strain morsitans): queF, NADPH-dependent 7-cyano-7-deazaguanine reductase (Q2NRK0; by sequence model)
- Staphylococcus aureus (strain COL): queF, NADPH-dependent 7-cyano-7-deazaguanine reductase (Q5HHU4; by sequence model)
- Staphylococcus aureus (strain JH1): queF, NADPH-dependent 7-cyano-7-deazaguanine reductase (A6TZK7; by sequence model)
- Staphylococcus aureus (strain JH9): queF, NADPH-dependent 7-cyano-7-deazaguanine reductase (A5IQT1; by sequence model)
- Staphylococcus aureus (strain MRSA252): queF, NADPH-dependent 7-cyano-7-deazaguanine reductase (Q6GIR3; by sequence model)
- Staphylococcus aureus (strain MSSA476): queF, NADPH-dependent 7-cyano-7-deazaguanine reductase (Q6GBA2; by sequence model)
- Staphylococcus aureus (strain MW2): queF, NADPH-dependent 7-cyano-7-deazaguanine reductase (Q7A1H9; by sequence model)
- Staphylococcus aureus (strain Mu3 / ATCC 700698): queF, NADPH-dependent 7-cyano-7-deazaguanine reductase (A7WZL5; by sequence model)
- Staphylococcus aureus (strain Mu50 / ATCC 700699): queF, NADPH-dependent 7-cyano-7-deazaguanine reductase (Q99VP5; by sequence model)
- Staphylococcus aureus (strain N315): queF, NADPH-dependent 7-cyano-7-deazaguanine reductase (Q7A6T4; by sequence model)
- Staphylococcus aureus (strain NCTC 8325 / PS 47): queF, NADPH-dependent 7-cyano-7-deazaguanine reductase (Q2G081; by sequence model)
- Staphylococcus aureus (strain Newman): queF, NADPH-dependent 7-cyano-7-deazaguanine reductase (A6QF37; by sequence model)
- Staphylococcus aureus (strain USA300 / TCH1516): queF, NADPH-dependent 7-cyano-7-deazaguanine reductase (A8Z000; by sequence model)
- Staphylococcus aureus (strain USA300): queF, NADPH-dependent 7-cyano-7-deazaguanine reductase (Q2FIR2; by sequence model)
- Staphylococcus aureus (strain bovine RF122 / ET3-1): queF, NADPH-dependent 7-cyano-7-deazaguanine reductase (Q2YSK2; by sequence model)
- Staphylococcus epidermidis (strain ATCC 12228 / FDA PCI 1200): queF, NADPH-dependent 7-cyano-7-deazaguanine reductase (Q8CTG5; by sequence model)
- Staphylococcus epidermidis (strain ATCC 35984 / DSM 28319 / BCRC 17069 / CCUG 31568 / BM 3577 / RP62A): queF, NADPH-dependent 7-cyano-7-deazaguanine reductase (Q5HR02; by sequence model)
- Staphylococcus haemolyticus (strain JCSC1435): queF, NADPH-dependent 7-cyano-7-deazaguanine reductase (Q4L4F1; by sequence model)
- Staphylococcus saprophyticus subsp. saprophyticus (strain ATCC 15305 / DSM 20229 / NCIMB 8711 / NCTC 7292 / S-41): queF, NADPH-dependent 7-cyano-7-deazaguanine reductase (Q49VS6; by sequence model)
- Stenotrophomonas maltophilia (strain K279a): queF, NADPH-dependent 7-cyano-7-deazaguanine reductase (B2FJS1; by sequence model)
- Stenotrophomonas maltophilia (strain R551-3): queF, NADPH-dependent 7-cyano-7-deazaguanine reductase (B4SLB7; by sequence model)
- Streptococcus mutans serotype c (strain ATCC 700610 / UA159): queF, NADPH-dependent 7-cyano-7-deazaguanine reductase (Q8DUL0; by sequence model)
- Streptococcus pneumoniae (strain ATCC BAA-255 / R6): queF, Putative NADPH-dependent 7-cyano-7-deazaguanine reductase (Q8DNP8; by sequence model)
- Streptococcus pneumoniae serotype 4 (strain ATCC BAA-334 / TIGR4): queF, Putative NADPH-dependent 7-cyano-7-deazaguanine reductase (Q97P67; by sequence model)
- Streptococcus thermophilus (strain ATCC BAA-250 / LMG 18311): queF, NADPH-dependent 7-cyano-7-deazaguanine reductase (Q5M4S2; by sequence model)
- Streptococcus thermophilus (strain ATCC BAA-491 / LMD-9): queF, NADPH-dependent 7-cyano-7-deazaguanine reductase (Q03L13; by sequence model)
- Streptococcus thermophilus (strain CNRZ 1066): queF, NADPH-dependent 7-cyano-7-deazaguanine reductase (Q5M061; by sequence model)
- Sulfurimonas denitrificans (strain ATCC 33889 / DSM 1251) (Thiomicrospira denitrificans (strain ATCC 33889 / DSM 1251)): queF, NADPH-dependent 7-cyano-7-deazaguanine reductase (Q30UP6; by sequence model)
- Sulfurovum sp. (strain NBC37-1): queF, NADPH-dependent 7-cyano-7-deazaguanine reductase (A6Q6J0; by sequence model)
- Synechococcus elongatus (strain ATCC 33912 / PCC 7942 / FACHB-805) (Anacystis nidulans R2): queF, NADPH-dependent 7-cyano-7-deazaguanine reductase (Q8GJN6; by sequence model)
- Synechococcus sp. (strain ATCC 27144 / PCC 6301 / SAUG 1402/1) (Anacystis nidulans): queF, NADPH-dependent 7-cyano-7-deazaguanine reductase (Q5MZT0; by sequence model)
- Synechococcus sp. (strain CC9605): queF, NADPH-dependent 7-cyano-7-deazaguanine reductase (Q3AHI8; by sequence model)
- Synechococcus sp. (strain CC9902): queF, NADPH-dependent 7-cyano-7-deazaguanine reductase (Q3AZN8; by sequence model)
- Synechocystis sp. (strain ATCC 27184 / PCC 6803 / Kazusa): queF, NADPH-dependent 7-cyano-7-deazaguanine reductase (Q55978; by sequence model)
- Syntrophobacter fumaroxidans (strain DSM 10017 / MPOB): queF, NADPH-dependent 7-cyano-7-deazaguanine reductase (A0LJR4; by sequence model)
- Syntrophus aciditrophicus (strain SB): queF, NADPH-dependent 7-cyano-7-deazaguanine reductase (Q2LTJ0; by sequence model)
- Teredinibacter turnerae (strain ATCC 39867 / T7901): queF, NADPH-dependent 7-cyano-7-deazaguanine reductase (C5BR59; by sequence model)
- Thermoanaerobacter pseudethanolicus (strain ATCC 33223 / 39E) (Clostridium thermohydrosulfuricum): queF, NADPH-dependent 7-cyano-7-deazaguanine reductase (B0KAC5; by sequence model)
- Thermoanaerobacter sp. (strain X514): queF, NADPH-dependent 7-cyano-7-deazaguanine reductase (B0K421; by sequence model)
- Thermomicrobium roseum (strain ATCC 27502 / DSM 5159 / P-2): queF, NADPH-dependent 7-cyano-7-deazaguanine reductase (B9L0W9; by sequence model)
- Thermosynechococcus vestitus (strain NIES-2133 / IAM M-273 / BP-1): queF, NADPH-dependent 7-cyano-7-deazaguanine reductase (Q8DMA3; by sequence model)
- Thermotoga maritima (strain ATCC 43589 / DSM 3109 / JCM 10099 / NBRC 100826 / MSB8): queF, NADPH-dependent 7-cyano-7-deazaguanine reductase (Q9WZP8; by sequence model)
- Thermotoga petrophila (strain ATCC BAA-488 / DSM 13995 / JCM 10881 / RKU-1): queF, NADPH-dependent 7-cyano-7-deazaguanine reductase (A5IIZ4; by sequence model)
- Thermotoga sp. (strain RQ2): queF, NADPH-dependent 7-cyano-7-deazaguanine reductase (B1LCN9; by sequence model)
- Thioalkalivibrio sulfidiphilus (strain HL-EbGR7): queF, NADPH-dependent 7-cyano-7-deazaguanine reductase (B8GTL3; by sequence model)
- Thiobacillus denitrificans (strain ATCC 25259 / T1): queF, NADPH-dependent 7-cyano-7-deazaguanine reductase (Q3SJI1; by sequence model)
- Tolumonas auensis (strain DSM 9187 / NBRC 110442 / TA 4): queF, NADPH-dependent 7-cyano-7-deazaguanine reductase (C4L9Z3; by sequence model)
- Trichodesmium erythraeum (strain IMS101): queF, NADPH-dependent 7-cyano-7-deazaguanine reductase (Q113I7; by sequence model)
- Trichormus variabilis (strain ATCC 29413 / PCC 7937) (Anabaena variabilis): queF, NADPH-dependent 7-cyano-7-deazaguanine reductase (Q3M4S2; by sequence model)
- Verminephrobacter eiseniae (strain EF01-2): queF, NADPH-dependent 7-cyano-7-deazaguanine reductase (A1WS75; by sequence model)
- Vesicomyosocius okutanii subsp. Calyptogena okutanii (strain HA): queF, NADPH-dependent 7-cyano-7-deazaguanine reductase (A5CWU3; by sequence model)
- Vibrio atlanticus (strain LGP32) (Vibrio splendidus (strain Mel32)): queF, NADPH-dependent 7-cyano-7-deazaguanine reductase (B7VIV4; by sequence model)
- Vibrio campbellii (strain ATCC BAA-1116): queF, NADPH-dependent 7-cyano-7-deazaguanine reductase (A7MYB6; by sequence model)
- Vibrio cholerae serotype O1 (strain ATCC 39315 / El Tor Inaba N16961): queF, NADPH-dependent 7-cyano-7-deazaguanine reductase (Q9KTK0; by sequence model)
- Vibrio parahaemolyticus serotype O3:K6 (strain RIMD 2210633): queF, NADPH-dependent 7-cyano-7-deazaguanine reductase (Q87RS6; by sequence model)
- Vibrio vulnificus (strain CMCP6): queF, NADPH-dependent 7-cyano-7-deazaguanine reductase (Q8DFB8; by sequence model)
- Vibrio vulnificus (strain YJ016): queF, NADPH-dependent 7-cyano-7-deazaguanine reductase (Q7MN30; by sequence model)
- Wolinella succinogenes (strain ATCC 29543 / DSM 1740 / CCUG 13145 / JCM 31913 / LMG 7466 / NCTC 11488 / FDC 602W) (Vibrio succinogenes): queF, NADPH-dependent 7-cyano-7-deazaguanine reductase (Q7MSY1; by sequence model)
- Xanthomonas campestris pv. campestris (strain 8004): queF, NADPH-dependent 7-cyano-7-deazaguanine reductase (Q4UPX6; by sequence model)
- Xanthomonas campestris pv. campestris (strain ATCC 33913 / DSM 3586 / NCPPB 528 / LMG 568 / P 25): queF, NADPH-dependent 7-cyano-7-deazaguanine reductase (Q8P4C5; by sequence model)
- Xanthomonas campestris pv. campestris (strain B100): queF, NADPH-dependent 7-cyano-7-deazaguanine reductase (B0RWU6; by sequence model)
- Xanthomonas citri pv. citri (strain 306): queF, NADPH-dependent 7-cyano-7-deazaguanine reductase (Q8PFX6; by sequence model)
- Xanthomonas euvesicatoria pv. vesicatoria (strain 85-10) (Xanthomonas campestris pv. vesicatoria): queF, NADPH-dependent 7-cyano-7-deazaguanine reductase (Q3BNG9; by sequence model)
- Xanthomonas oryzae pv. oryzae (strain KACC10331 / KXO85): queF, NADPH-dependent 7-cyano-7-deazaguanine reductase (Q5GV34; by sequence model)
- Xanthomonas oryzae pv. oryzae (strain MAFF 311018): queF, NADPH-dependent 7-cyano-7-deazaguanine reductase (Q2NYB8; by sequence model)
- Xanthomonas oryzae pv. oryzae (strain PXO99A): queF, NADPH-dependent 7-cyano-7-deazaguanine reductase (B2SKC6; by sequence model)
- Xylella fastidiosa (strain 9a5c): queF, NADPH-dependent 7-cyano-7-deazaguanine reductase (Q9PAW2; by sequence model)
- Xylella fastidiosa (strain M12): queF, NADPH-dependent 7-cyano-7-deazaguanine reductase (B0U3N1; by sequence model)
- Xylella fastidiosa (strain M23): queF, NADPH-dependent 7-cyano-7-deazaguanine reductase (B2I6I8; by sequence model)
- Xylella fastidiosa (strain Temecula1 / ATCC 700964): queF, NADPH-dependent 7-cyano-7-deazaguanine reductase (Q87BP7; by sequence model)
- Yersinia enterocolitica serotype O:8 / biotype 1B (strain NCTC 13174 / 8081): queF, NADPH-dependent 7-cyano-7-deazaguanine reductase (A1JP94; by sequence model)
- Yersinia pestis: queF, NADPH-dependent 7-cyano-7-deazaguanine reductase (Q8ZH75; by sequence model)
- Yersinia pestis (strain Pestoides F): queF, NADPH-dependent 7-cyano-7-deazaguanine reductase (A4TLA2; by sequence model)
- Yersinia pestis bv. Antiqua (strain Angola): queF, NADPH-dependent 7-cyano-7-deazaguanine reductase (A9R2J3; by sequence model)
- Yersinia pestis bv. Antiqua (strain Antiqua): queF, NADPH-dependent 7-cyano-7-deazaguanine reductase (Q1CAP6; by sequence model)
- Yersinia pestis bv. Antiqua (strain Nepal516): queF, NADPH-dependent 7-cyano-7-deazaguanine reductase (Q1CFD5; by sequence model)
- Yersinia pseudotuberculosis serotype I (strain IP32953): queF, NADPH-dependent 7-cyano-7-deazaguanine reductase (Q667I0; by sequence model)
- Yersinia pseudotuberculosis serotype IB (strain PB1/+): queF, NADPH-dependent 7-cyano-7-deazaguanine reductase (B2JZ44; by sequence model)
- Yersinia pseudotuberculosis serotype O:1b (strain IP 31758): queF, NADPH-dependent 7-cyano-7-deazaguanine reductase (A7FFG0; by sequence model)
- Yersinia pseudotuberculosis serotype O:3 (strain YPIII): queF, NADPH-dependent 7-cyano-7-deazaguanine reductase (B1JQF1; by sequence model)
- Zymomonas mobilis subsp. mobilis (strain ATCC 31821 / ZM4 / CP4): queF, NADPH-dependent 7-cyano-7-deazaguanine reductase (Q5NQQ4; by sequence model)

Literature: PMID:16511203, PMID:388227, PMID:1257053, PMID:353740, PMID:23410922, PMID:364423, PMID:15767583, PMID:23595998, PMID:17929836
